bisphenol A diglycidyl ether
Ursus maritimus, Comparative Toxicogenomics Database, MeSH C019273

Interactions in context:
- bisphenol A diglycidyl ether inhibits the reaction [Rosiglitazone results in increased activity of PPARG protein] (PMID 27602593)
